MNXR96016: R group artificial flux

Reaction: 2 (15Z)-tetracosenoyl-CoA (MNXM1103643) [side 1] + 2 FADH2 (MNXM1105762) [side 2] + CoA (MNXM727276) [side 2] = 2 FAD (MNXM1364149) [side 2] + 3 R group 4 Coenzyme A (MNXM162708) [side 1]
Not balanced or not checked. Transport between compartments.
Compounds:
- (15Z)-tetracosenoyl-CoA (MNXM1103643; chebi:74128), C45H76N7O17P3S, charge -4, SMILES CCCCCCCC/C=C\CCCCCCCCCCCCCC(=O)SCCNC(=O)CCNC(=O)[C@H](O)C(C)(C)COP(=O)([O-])OP(=O)([O-])OC[C@H]1O[C@@H](N2C=NC3=C2N=CN=C3N)[C@H](O)[C@@H]1OP(=O)([O-])[O-]
- FADH2 (MNXM1105762; chebi:58307), C27H33N9O15P2, charge -2, SMILES CC1=CC2=C(C=C1C)N(C[C@H](O)[C@H](O)[C@H](O)COP(=O)([O-])OP(=O)([O-])OC[C@H]1O[C@@H](N3C=NC4=C3N=CN=C4N)[C@H](O)[C@@H]1O)C1=C(N2)C(=O)NC(=O)N1
- CoA (MNXM727276; chebi:57287), C21H32N7O16P3S, charge -4, SMILES CC(C)(COP(=O)([O-])OP(=O)([O-])OC[C@H]1O[C@@H](N2C=NC3=C2N=CN=C3N)[C@H](O)[C@@H]1OP(=O)([O-])[O-])[C@@H](O)C(=O)NCCC(=O)NCCS
- FAD (MNXM1364149; chebi:57692), C27H33N9O15P2, charge 0, SMILES CC1=CC2=C(C=C1C)N(C[C@H](O)[C@H](O)[C@H](O)COP(=O)(O)OP(=O)(O)OC[C@H]1O[C@@H](N3C=NC4=C3N=CN=C4N)[C@H](O)[C@@H]1O)C1=NC(=O)NC(=O)C1=N2
- R group 4 Coenzyme A (MNXM162708; biggM:R4coa_cho)

The same reaction in each source database:
- BiGG ARTFR45_cho (R group artificial flux): Flavin adenine dinucleotide oxidized [mitochondrion] + 1.5 R group 4 Coenzyme A [cytosol] = 0.5 Coenzyme A [mitochondrion] + Flavin adenine dinucleotide reduced [mitochondrion] + Nervonyl coenzyme A [cytosol]
